Organism: Candida albicans (strain SC5314 / ATCC MYA-2876) (Yeast)

Sub-pathway: uracil from cytosine
Step 1 of 1: Cytosine deaminase, gene FCA1 (CAALFM_C600620WA), UniProt P78594, EC 3.5.4.1
  cytosine + H2O + H(+) = uracil + NH4(+) [RHEA:20605]
  Cofactors: Zn(2+)
  Location: Cytoplasm. Nucleus
  Evidence for the pathway: curator inference (PMID:9000374)

Pathway: UMP biosynthesis via salvage pathway (pyrimidine metabolism) in Candida albicans (strain SC5314 / ATCC MYA-2876) (Yeast).
